Curated chemical-gene interactions, Comparative Toxicogenomics Database (part 1 of 4)
Organism: Rattus norvegicus

The compound results in decreased expression of mRNA:
- Andpro, Cyp19a1, P22k15, Pbsn, Sbp, Scgb1d2, Scgb1d4, Scgb2a1 (PMID 15084515)
- Cyp11b2, Pmvk, Sult2a1, Ugt1a2, Ugt1a9, Ugt2b35 (PMID 28923436)

The compound affects the expression of mRNA:
- Ccnd1, Ccne1, Cdkn1a, Gclc, Gclm (PMID 16298738)
- Ccnd3, Dhcr7, Gata4, Wt1 (PMID 15370891)
- Esr1 (PMID 32810592)
- Srd5a1 (PMID 20447326)

The compound results in increased expression of mRNA:
- Baat, Cyp1a1, Paox, Pxmp4, Scp2, Sult1e1 (PMID 28923436)
- Bcl2 (PMID 27353299)
- Casp3 (PMID 32810592)
- Mt1a (PMID 21787585)

The compound affects the expression of protein:
- Ccnd1, Gclc (PMID 16298738)
- Bax (PMID 16933212)
- Tgfb1 (PMID 10353404)

The compound results in increased expression of protein:
- Cat (PMID 17383094)
- Nr4a2 (PMID 18772553)

The compound results in increased activity of protein:
- Plat (PMID 21804306)
- Pon1 (PMID 15386442)

The compound results in decreased expression of protein:
- Becn1 (PMID 19138675)

The compound analog results in increased expression of protein:
- Eef2 (PMID 17510559)

Interactions in context:
- [Selenium deficiency co-treated with the compound deficiency] results in decreased expression of ABCC2 mRNA (PMID 11444866)
- the compound inhibits the reaction [Scopolamine results in decreased activity of ACHE protein] (PMID 11814146)
- the compound inhibits the reaction [[sodium arsenite results in increased abundance of Arsenic] which results in decreased activity of ACHE protein] (PMID 29233033)
- [Zinc co-treated with the compound co-treated with Ascorbic Acid] inhibits the reaction [sodium arsenite results in increased activity of ACHE protein] (PMID 23619517)
- the compound inhibits the reaction [Dietary Fats results in decreased expression of ADIPOQ mRNA] (PMID 20404018)
- the compound inhibits the reaction [Dietary Fats results in decreased expression of ADIPOQ protein] (PMID 20404018)
- [Ascorbic Acid co-treated with the compound] inhibits the reaction [Diethylhexyl Phthalate results in decreased phosphorylation of AKT1 protein] (PMID 21911000)
- the compound inhibits the reaction [lead acetate results in decreased activity of ALAD protein] (PMID 2604901)
- [Quercetin co-treated with the compound] inhibits the reaction [Cyclosporine results in decreased expression of ALB protein] (PMID 17927767)
- the compound inhibits the reaction [Cyclosporine results in decreased expression of ALB protein] (PMID 17927767)
- [the compound co-treated with Selenium] results in decreased expression of ALOX5 mRNA (PMID 22223226)
- [the compound co-treated with Selenium] results in decreased expression of ALOX5 protein (PMID 22223226)
- the compound inhibits the reaction [Doxorubicin results in decreased activity of ALPL protein] (PMID 32810592)
- the compound inhibits the reaction [Hexachlorobenzene results in increased activity of ALPL protein] (PMID 30064338)
- the compound inhibits the reaction [Tramadol results in increased expression of ALPL protein] (PMID 31618080)
- the compound inhibits the reaction [APP protein modified form promotes the reaction [[IFNG protein co-treated with Lipopolysaccharides] results in increased expression of NOS2 protein]] (PMID 15223066)
- the compound inhibits the reaction [APP protein results in increased activity of CASP3] (PMID 12117551)
- the compound inhibits the reaction [manganese(III) acetate dihydrate results in increased expression of AQP4 protein] (PMID 20648640)
- the compound inhibits the reaction [Doxorubicin results in increased expression of ATG5 mRNA] (PMID 38997059)
- [the compound co-treated with Folic Acid] affects the expression of BAX protein (PMID 16933212)
- the compound inhibits the reaction [Diazinon results in increased expression of BAX mRNA] (PMID 27353299)
- the compound inhibits the reaction [Diazinon results in increased expression of BAX protein] (PMID 23523949, 27353299)
- the compound inhibits the reaction [Nanotubes, Carbon results in increased expression of BAX protein] (PMID 22020378)
- [the compound co-treated with Folic Acid] affects the expression of BCL2 protein (PMID 16933212)
- the compound inhibits the reaction [Doxorubicin results in decreased expression of BCL2 mRNA] (PMID 32810592, 38997059)
- the compound inhibits the reaction [Nanotubes, Carbon results in decreased expression of BCL2 protein] (PMID 22020378)
- [Selenium deficiency co-treated with the compound deficiency] results in decreased expression of BCL2L1 mRNA (PMID 11444866)
- the compound inhibits the reaction [Oxidants inhibits the reaction [BCO1 protein results in increased oxidation of beta Carotene]] (PMID 9526112)
- the compound inhibits the reaction [Pilocarpine results in increased expression of BECN1 mRNA] (PMID 19138675)
- the compound inhibits the reaction [Pilocarpine results in increased expression of BECN1 protein] (PMID 19138675)
- the compound inhibits the reaction [Doxorubicin results in increased expression of BGLAP protein] (PMID 32810592)
- [Selenium deficiency co-treated with the compound deficiency] results in decreased expression of BIRC2 mRNA (PMID 11444866)
- [Selenium deficiency co-treated with the compound deficiency] results in decreased expression of CA3 mRNA (PMID 11444866)
- [the compound co-treated with Ascorbic Acid] inhibits the reaction [Dichlorvos results in increased activity of CASP3 protein] (PMID 16973328)
- [the compound co-treated with Selenium] inhibits the reaction [Malathion results in increased expression of CASP3 mRNA] (PMID 21628957)
- the compound inhibits the reaction [Acrylamide results in increased cleavage of CASP3 protein] (PMID 38043637)
- the compound inhibits the reaction [Diazinon results in increased activity of CASP3 protein] (PMID 23523949)
- the compound inhibits the reaction [Diazinon results in increased cleavage of CASP3 protein] (PMID 27353299)
- the compound inhibits the reaction [Diazinon results in increased expression of CASP3 protein modified form] (PMID 23523949)
- the compound inhibits the reaction [Doxorubicin results in decreased expression of CASP3 mRNA] (PMID 32810592)
- the compound inhibits the reaction [Doxorubicin results in increased expression of CASP3 protein] (PMID 38997059)
- the compound inhibits the reaction [Nanotubes, Carbon results in increased activity of CASP3 protein] (PMID 22020378)
- the compound inhibits the reaction [[sodium bisulfite co-treated with sodium sulfite] results in increased cleavage of CASP3 protein] (PMID 21873648)
- the compound inhibits the reaction [Tramadol results in increased expression of CASP3 protein] (PMID 31618080)
- [the compound co-treated with Ascorbic Acid] inhibits the reaction [Dichlorvos results in increased activity of CASP9 protein] (PMID 16973328)
- [the compound co-treated with Selenium] inhibits the reaction [Malathion results in increased expression of CASP9 mRNA] (PMID 21628957)
- the compound inhibits the reaction [Diazinon results in increased cleavage of CASP9 protein] (PMID 27353299)
- [Curcumin co-treated with the compound] inhibits the reaction [Thyroxine results in decreased expression of CAT mRNA] (PMID 19914224)
- Ginkgo biloba extract promotes the reaction [the compound inhibits the reaction [endotoxin, Escherichia coli results in decreased activity of CAT protein]] (PMID 15669049)
- [Selenium co-treated with the compound] inhibits the reaction [Malathion results in decreased activity of CAT protein] (PMID 21628957)
- [the compound co-treated with coenzyme Q10] inhibits the reaction [Cadmium Chloride results in decreased activity of CAT protein] (PMID 19958828)
- [the compound co-treated with coenzyme Q10] results in increased activity of CAT protein (PMID 19958828)
- [the compound co-treated with Curcumin] inhibits the reaction [Thyroxine results in decreased activity of CAT protein] (PMID 19914224)
- [the compound co-treated with Quercetin] inhibits the reaction [Cyclosporine results in decreased activity of CAT protein] (PMID 17927767)
- [the compound co-treated with Sodium Selenite] inhibits the reaction [Mercuric Chloride results in decreased activity of CAT protein] (PMID 23369933)
- the compound inhibits the reaction [Atrazine results in increased activity of CAT protein] (PMID 20136348)
- the compound inhibits the reaction [Cadmium Chloride results in decreased activity of CAT protein] (PMID 19958828)
- the compound inhibits the reaction [Cadmium results in increased activity of CAT protein] (PMID 14535831)
- the compound inhibits the reaction [Carbofuran results in decreased activity of CAT protein] (PMID 24865641)
- the compound inhibits the reaction [Carbon Tetrachloride affects the expression of CAT protein] (PMID 15900909)
- the compound inhibits the reaction [Chlorodiphenyl (54% Chlorine) results in decreased activity of CAT protein] (PMID 16298753)
- the compound inhibits the reaction [chromium hexavalent ion results in decreased activity of CAT protein] (PMID 20079796)
- the compound inhibits the reaction [Cyclosporine results in decreased activity of CAT protein] (PMID 17927767)
- the compound inhibits the reaction [Diethylnitrosamine results in decreased activity of CAT protein] (PMID 16144695)
- the compound inhibits the reaction [Dimethoate results in increased activity of CAT protein] (PMID 11834209)
- the compound inhibits the reaction [endotoxin, Escherichia coli results in decreased activity of CAT protein] (PMID 15669049)
- the compound inhibits the reaction [Food Additives affects the activity of CAT protein] (PMID 16758767)
- the compound inhibits the reaction [Formaldehyde results in decreased activity of CAT protein] (PMID 15820619, 16937016)
- the compound inhibits the reaction [Hexachlorobenzene results in decreased activity of CAT protein] (PMID 30064338)
- the compound inhibits the reaction [Malathion results in increased activity of CAT protein] (PMID 11834209)
- the compound inhibits the reaction [Mercuric Chloride results in decreased activity of CAT protein] (PMID 21787585, 23369933)
- the compound inhibits the reaction [Methoxychlor results in decreased activity of CAT protein] (PMID 11955947)
- the compound inhibits the reaction [Nanotubes, Carbon results in decreased activity of CAT protein] (PMID 22020378)
- [the compound inhibits the reaction [Nanotubes, Carbon results in decreased activity of CAT protein]] which affects the abundance of Reactive Oxygen Species (PMID 22020378)
- the compound inhibits the reaction [Petroleum results in decreased activity of CAT protein] (PMID 25046308)
- the compound inhibits the reaction [Potassium Dichromate results in decreased activity of CAT protein] (PMID 20079796)
- the compound inhibits the reaction [Tetrachlorodibenzodioxin results in decreased activity of CAT protein] (PMID 12355564)
- the compound inhibits the reaction [Thyroxine results in decreased activity of CAT protein] (PMID 19914224)
- the compound inhibits the reaction [Thyroxine results in decreased expression of CAT protein] (PMID 19914224)
- the compound promotes the reaction [Ginkgo biloba extract inhibits the reaction [endotoxin, Escherichia coli results in decreased activity of CAT protein]] (PMID 15669049)
- [Zinc co-treated with the compound co-treated with Ascorbic Acid co-treated with sodium arsenite] results in increased activity of CAT protein (PMID 23619517)
- [Selenium deficiency co-treated with the compound deficiency] results in decreased expression of CCND1 mRNA (PMID 11444866)
- [Ascorbic Acid co-treated with the compound] inhibits the reaction [mono-(2-ethylhexyl)phthalate affects the localization of CDH2 protein] (PMID 29940330)
- the compound inhibits the reaction [Diazinon results in increased activity of CKM protein] (PMID 23523949)
- the compound inhibits the reaction [phoxim results in decreased expression of CLDN4 mRNA] (PMID 30003487)
- the compound inhibits the reaction [Estradiol results in increased expression of CLU protein] (PMID 9037392)
- [Silybin co-treated with Phosphatidylcholines co-treated with the compound] inhibits the reaction [Dimethylnitrosamine results in increased expression of COL1A1 mRNA] (PMID 16169303)
- [Ascorbic Acid co-treated with the compound] inhibits the reaction [Diethylhexyl Phthalate results in decreased expression of CTNNB1 protein] (PMID 30320191)
- [Ascorbic Acid co-treated with the compound] inhibits the reaction [Diethylhexyl Phthalate results in increased expression of and affects the localization of CTNNB1 protein] (PMID 29940330)
- [Ascorbic Acid co-treated with the compound] inhibits the reaction [mono-(2-ethylhexyl)phthalate affects the localization of CTNNB1 protein] (PMID 29940330)
- the compound inhibits the reaction [Diazinon affects the localization of CYCS protein] (PMID 23523949)
- the compound inhibits the reaction [acetamiprid results in decreased expression of CYP11A mRNA] (PMID 28395332)
- the compound inhibits the reaction [acetamiprid results in decreased expression of CYP11A protein] (PMID 28395332)
- the compound inhibits the reaction [Chlorodiphenyl (54% Chlorine) results in decreased activity of CYP11A1 protein] (PMID 16298753)
- the compound inhibits the reaction [Chlorodiphenyl (54% Chlorine) results in decreased expression of CYP11A1 mRNA] (PMID 17280759)
- the compound inhibits the reaction [adrenocorticotropin zinc results in decreased expression of CYP11B2 mRNA] (PMID 10822027)
- the compound promotes the reaction [adrenocorticotropin zinc results in decreased activity of CYP11B2 protein] (PMID 10822027)
- the compound inhibits the reaction [Doxorubicin results in decreased expression of CYP19A1 mRNA] (PMID 32810592)
- the compound inhibits the reaction [decamethrin results in increased expression of CYP2E1 mRNA] (PMID 25439240)
- [Selenium deficiency co-treated with the compound deficiency] results in decreased expression of DAD1 mRNA (PMID 11444866)
- the compound analog inhibits the reaction [cumene hydroperoxide results in decreased expression of EEF2 protein] (PMID 17510559)
- [Selenium deficiency co-treated with the compound deficiency] results in increased expression of EGR1 mRNA (PMID 11444866)
- the compound affects the reaction [Doxorubicin affects the expression of ESR1 mRNA] (PMID 32810592)
- [Selenium deficiency co-treated with the compound deficiency] results in increased expression of FGG mRNA (PMID 11444866)
- the compound inhibits the reaction [nitrofen results in decreased expression of FOXA2 protein] (PMID 16863852)
- the compound inhibits the reaction [Chlorodiphenyl (54% Chlorine) results in decreased expression of FSHB protein] (PMID 17280759)
- the compound inhibits the reaction [chromium hexavalent ion results in increased expression of FSHB protein] (PMID 20079796)
- the compound inhibits the reaction [cypermethrin results in decreased expression of FSHB protein] (PMID 24759048)
- the compound inhibits the reaction [Petroleum results in increased expression of FSHB protein] (PMID 25046308)
- the compound inhibits the reaction [Potassium Dichromate results in increased expression of FSHB protein] (PMID 20079796)
- the compound inhibits the reaction [Atrazine results in decreased activity of G6PD protein] (PMID 20136348)
- [Selenium deficiency co-treated with the compound deficiency] results in decreased expression of GCLC mRNA (PMID 11444866)
- the compound affects the reaction [[REL binds to GCLC promoter] which affects the expression of GCLC mRNA] (PMID 16298738, 16298738)
- the compound affects the reaction [[REL binds to GCLM promoter] which affects the expression of GCLM mRNA] (PMID 16298738, 16298738)
- the compound inhibits the reaction [Aluminum results in increased expression of GFAP protein] (PMID 16545059)
- the compound inhibits the reaction [Chlorodiphenyl (54% Chlorine) results in decreased activity of GGT1 protein] (PMID 16298753)
- [Ascorbic Acid co-treated with the compound] inhibits the reaction [Diethylhexyl Phthalate results in decreased expression of GJA1 protein] (PMID 29940330)
- [Ascorbic Acid co-treated with the compound] inhibits the reaction [mono-(2-ethylhexyl)phthalate results in decreased expression of GJA1 protein] (PMID 29940330)
- the compound inhibits the reaction [Hexachlorobenzene results in increased activity of GOT1 protein] (PMID 30064338)
- the compound inhibits the reaction [Tramadol results in increased expression of GOT1 protein] (PMID 31618080)
- [Quercetin co-treated with the compound] inhibits the reaction [Cyclosporine results in increased activity of GPT protein] (PMID 17927767)
- the compound inhibits the reaction [Cyclophosphamide results in increased expression of GPT protein] (PMID 25779342)
- the compound inhibits the reaction [Cyclosporine results in increased activity of GPT protein] (PMID 17927767)
- the compound inhibits the reaction [Food Additives results in increased activity of GPT protein] (PMID 16758767)
- the compound inhibits the reaction [Hexachlorobenzene results in increased activity of GPT protein] (PMID 30064338)
- the compound inhibits the reaction [Tramadol results in increased expression of GPT protein] (PMID 31618080)
- [Ascorbic Acid co-treated with the compound] inhibits the reaction [Diethylhexyl Phthalate results in increased expression of GPX1 protein] (PMID 29663635)
- [Curcumin co-treated with the compound] inhibits the reaction [Thyroxine results in increased expression of GPX1 protein] (PMID 19914224)
- [Selenium deficiency co-treated with the compound deficiency] results in decreased expression of GPX1 mRNA (PMID 11444866)
- [the compound co-treated with Folic Acid] inhibits the reaction [Hydrogen Peroxide results in decreased activity of GPX1 protein] (PMID 28849685)
- the compound inhibits the reaction [Chlorodiphenyl (54% Chlorine) results in decreased activity of GPX1 protein] (PMID 16298753)
- the compound inhibits the reaction [Endosulfan results in increased activity of GPX1 protein] (PMID 15337585)
- the compound inhibits the reaction [Hexachlorobenzene results in increased activity of GPX1 protein] (PMID 30064338)
- the compound inhibits the reaction [Thyroxine results in decreased expression of GPX1 mRNA] (PMID 19914224)
- the compound inhibits the reaction [phoxim results in increased expression of GPX2 mRNA] (PMID 30003487)
- [Curcumin co-treated with the compound] inhibits the reaction [Thyroxine results in decreased expression of GSR mRNA] (PMID 19914224)
- [the compound co-treated with coenzyme Q10] inhibits the reaction [Cadmium Chloride results in decreased activity of GSR protein] (PMID 19958828)
- [the compound co-treated with coenzyme Q10] results in increased activity of GSR protein (PMID 19958828)
- [the compound co-treated with Folic Acid] inhibits the reaction [Hydrogen Peroxide results in decreased activity of GSR protein] (PMID 28849685)
- the compound inhibits the reaction [Cadmium Chloride results in decreased activity of GSR protein] (PMID 19958828)
- the compound inhibits the reaction [Cadmium results in increased activity of GSR protein] (PMID 14535831)
- the compound inhibits the reaction [Chlorodiphenyl (54% Chlorine) results in decreased activity of GSR protein] (PMID 16298753)
- the compound inhibits the reaction [Diethylnitrosamine results in decreased activity of GSR protein] (PMID 16144695)
- the compound inhibits the reaction [Hydrogen Peroxide results in decreased activity of GSR protein] (PMID 28849685)
- the compound inhibits the reaction [Methoxychlor results in decreased activity of GSR protein] (PMID 11955947)
- the compound inhibits the reaction [Tetrachlorodibenzodioxin results in decreased activity of GSR protein] (PMID 12355564)
- the compound inhibits the reaction [Thyroxine results in decreased expression of GSR mRNA] (PMID 19914224)
- [Ascorbic Acid co-treated with the compound] inhibits the reaction [Diethylhexyl Phthalate results in decreased expression of HES1 protein] (PMID 29663635)
- the compound inhibits the reaction [Carbon Tetrachloride affects the expression of HMGCR protein] (PMID 15900909)
- [Ascorbic Acid co-treated with the compound] inhibits the reaction [Diethylhexyl Phthalate results in decreased expression of HMOX1 protein] (PMID 30320191)
- [Ascorbic Acid co-treated with the compound] inhibits the reaction [Diethylhexyl Phthalate results in increased expression of HMOX1 protein] (PMID 29663635, 29940330)
- the compound inhibits the reaction [Doxorubicin results in decreased expression of HMOX1 mRNA] (PMID 38997059)
- the compound inhibits the reaction [2-amino-1-methyl-6-phenylimidazo(4,5-b)pyridine results in increased mutagenesis of HPRT1 gene] (PMID 12467141)
- [Selenium deficiency co-treated with the compound deficiency] results in decreased expression of HSD11B2 mRNA (PMID 11444866)
- the compound inhibits the reaction [Chlorodiphenyl (54% Chlorine) results in decreased expression of HSD17B3 mRNA] (PMID 17280759)
- the compound inhibits the reaction [Chlorodiphenyl (54% Chlorine) results in decreased expression of HSD3B1 mRNA] (PMID 17280759)
- the compound inhibits the reaction [acetamiprid results in decreased expression of HSD3B5 mRNA] (PMID 28395332)
- the compound inhibits the reaction [Thyroxine results in increased expression of IGF1R protein] (PMID 17447016)
- [Vanadium co-treated with Selenium co-treated with the compound co-treated with Chromium] inhibits the reaction [Streptozocin results in decreased expression of IL10 protein] (PMID 15862027)
- the compound inhibits the reaction [Aluminum results in increased expression of IL1B protein] (PMID 16545059)
- the compound inhibits the reaction [[IL1B protein co-treated with TNF protein] results in increased chemical synthesis of Nitric Oxide] (PMID 15223066)
- the compound inhibits the reaction [[IL1B protein co-treated with TNF protein] results in increased expression of NOS2 protein] (PMID 15223066)
- the compound inhibits the reaction [Vehicle Emissions results in increased expression of IL1B mRNA] (PMID 18234736)
- the compound inhibits the reaction [Formaldehyde results in increased expression of IL2 protein] (PMID 16937016)
- [Vanadium co-treated with Selenium co-treated with the compound co-treated with Chromium] results in increased expression of IL4 protein (PMID 15862027)
- the compound inhibits the reaction [Doxorubicin results in increased expression of IL6 protein] (PMID 38997059)
- the compound inhibits the reaction [phoxim results in decreased expression of IL6 mRNA] (PMID 30003487)
- the compound inhibits the reaction [Vehicle Emissions results in increased expression of IL6 mRNA] (PMID 18234736)
- the compound inhibits the reaction [Vehicle Emissions results in increased expression of IL6 protein] (PMID 18234736)
- [Ascorbic Acid co-treated with the compound] inhibits the reaction [Diethylhexyl Phthalate results in decreased expression of INS1 protein] (PMID 21911000)
- the compound inhibits the reaction [Triiodothyronine, Reverse inhibits the reaction [INS1 protein results in increased uptake of Glucose]] (PMID 17198541)
- [Ascorbic Acid co-treated with the compound] inhibits the reaction [Diethylhexyl Phthalate results in increased expression of INSR mRNA] (PMID 21911000)
- [Ascorbic Acid co-treated with the compound] inhibits the reaction [Diethylhexyl Phthalate results in decreased expression of IRS1 protein] (PMID 21911000)
- [Ascorbic Acid co-treated with the compound] inhibits the reaction [Diethylhexyl Phthalate results in decreased phosphorylation of IRS1 protein] (PMID 21911000)
- the compound inhibits the reaction [Doxorubicin results in increased expression of KEAP1 mRNA] (PMID 38997059)
- the compound inhibits the reaction [Pilocarpine results in increased expression of LAMP2 protein] (PMID 19272430)

Compound: Vitamin E (MeSH D014810)
